starch and sucrose metabolism in Clostridium acetobutylicum ATCC 824
Subsystem of OptFlux repository model iCAC490, a genome-scale metabolic model of Clostridium acetobutylicum ATCC 824. It holds 9 reactions and 3 genes.

reaction | equation | compartment | EC | gene rule | PMID
R02108: 1,4-alpha-D-Glucan glucanohydrolase | H2O + Starch <=> Dextrin | cytoplasm | 3.2.1.1 | Unassigned | -
R02111: 1,4-alpha-D-Glucan:orthophosphate alpha-D-glucosyltransferase | Orthophosphate + Starch <=> D-Glucose 1-phosphate + Amylose | cytoplasm | 2.4.1.1 | Unassigned | -
R02421: ADP-glucose:1,4-alpha-D-glucan 4-alpha-D-glucosyltransferase | ADP-glucose <=> ADP + Amylose | cytoplasm | 2.4.1.21 | CAC2239 | -
R02780: NaN | alpha,alpha-Trehalose + Protein N(pi)-phospho-L-histidine <=> alpha,alpha'-Trehalose 6-phosphate + Protein histidine | cytoplasm | 2.7.1.69 | Unassigned | -
R04111: Protein-N(pai)-phosphohistidine:sugar N(pai)-phosphotransferase | Maltose + Protein N(pi)-phospho-L-histidine <=> Maltose 6'-phosphate + Protein histidine | cytoplasm | 2.7.1.69 | Unassigned | -
R02886: 1,4-(1,31,4)-beta-D-Glucan 4-glucanohydrolase | H2O + 2 Cellulose <=> Cellobiose | cytoplasm | 3.2.1.4, 3.2.1.91 | Unassigned | -
R02887: 1,4-beta-D-Glucan glucohydrolase | H2O + Cellulose <=> beta-D-Glucose | cytoplasm | 3.2.1.21 | Unassigned | -
R03527: D-Glucoside glucohydrolase | H2O + D-Glucoside <=> D-Glucose + ROH | cytoplasm | 3.2.1.21 | Unassigned | -
R05140: sucrose:2,6-beta-D-fructan 6-beta-D-fructosyltransferase | D-Glucose + Levan|Levan|(2,6-beta-D-Fructosyl)n|Levan n|2,6-beta-D-Fructan|(2,6-beta-D-Fructosyl)n+1 <=> 2 Sucrose | cytoplasm | 2.4.1.10 | CAC1772 | -

Genes: Unassigned, CAC2239, CAC1772